Pathway figure: PSY1 and RaxX signaling pathways
Paper: The PSY Peptide Family—Expression, Modification and Physiological Implications. Amalie Scheel Tost, et al. Genes (Basel). 2021 Feb;12(2):218. PMC7913133, F7

Caption: Model of PSY1 and RaxX signaling pathways. RaxX, a pathogenic molecule closely mimicking PSY1, is recognized by the immune receptor XA21, but only when carrying its C-terminal domain. XA21 does not bind PSY1. The PSY1 signaling pathway involves the PSY1 receptor (PSY1R) which induces hypocotyl and root elongation, immune response and H+-efflux by activating the plasma membrane (PM) H+-ATPase. PSY1 and RaxX induce root elongation using a signaling pathway not including PSY1R, suggesting an additional receptor recognizing the conserved PSY domain present in all PSY homologs as well as RaxX.
